Ligand: phyllolitorin
Type: peptide

Targets:
BB1 receptor [NMBR] (agonist, full agonist; pIC50 8.6-8.6; human; PMID 21729729)
BB1 receptor [Nmbr] (agonist, full agonist; pKi 7.3; rat; PMID 9325344, 10353842)
BB1 receptor [Nmbr] (agonist, full agonist; pIC50 7.7; rat; PMID 21729729)
BB2 receptor [Grpr] (agonist, full agonist; pIC50 6.7; rat; PMID 21729729)
BB2 receptor [Grpr] (agonist, full agonist; pKi 6.6; rat; PMID 9325344, 10353842)
BB2 receptor [GRPR] (agonist, full agonist; pIC50 5.5; human; PMID 21729729)